Pathway figure: Regulatory mechanisms of macrophage CD36 in atherosclerosis
Paper: Cluster of Differentiation 36-Mediated Inflammation and Lipid Metabolism in Cardiovascular Diseases: From Mechanisms to Novel Therapies. Jiayin Song, et al. Antioxidants (Basel). 2026 Jun;15(6). PMC13295558, F3
Text mining of the figure suggests these Homo sapiens genes: CD36, MYD88, FYN, LYN, MKKS, NLRP3

Caption: Regulatory mechanisms of macrophage CD36 in atherosclerosis. CD36 mediates the uptake of oxLDL and simultaneously activates the MAPK and NF-κB pathways, forming a pro-inflammatory loop. In addition, CD36 promotes foam cell formation, which activates the NLRP3 inflammasome, ultimately increasing ROS production. CD36—cluster of differentiation 36; oxLDL—oxidized low-density lipoprotein; TLR—Toll-like receptor; MyD88—myeloid differentiation primary response protein 88; TRIF—TIR domain-containing adaptor inducing interferon-β; NF-κB—nuclear factor κB; MAPK—mitogen-activated protein kinase; ERK—extracellular signal-regulated kinase; NLRP3—NOD-like receptor pyrin domain-containing 3; IL-1β—interleukin-1β; AMPK—AMP-activated protein kinase; FAO—fatty acid oxidation; ROS—reactive oxygen species. Cross symbols denote inhibition. Created in BioRender. Song, J. (2026) https://BioRender.com/mlx3314, accessed on 16 May 2026
